Reaction: (5Z,8Z,11Z,14Z)-eicosatetraenoate + O2 = (8S)-hydroperoxy-(5Z,9E,11Z,14Z)-eicosatetraenoate
Mass and charge balanced.

The same reaction in each source database:
- KEGG: Arachidonate + Oxygen <=> 8(S)-HPETE
- MetaCyc: dioxygen + arachidonate => (8S)-HpETE
- Rhea: (5Z,8Z,11Z,14Z)-eicosatetraenoate + O2 = (8S)-hydroperoxy-(5Z,9E,11Z,14Z)-eicosatetraenoate
- ModelSEED: O2 + Arachidonate = 8(S)-HPETE

Names: arachidonate:oxygen 8-oxidoreductase; Arachidonate:oxygen 8-oxidoreductase; 8(R)-lipoxygenase; 8-lipoxygenase; R07053; arachidonate 8-lipoxygenase
EC numbers: 1.13.11.-; 1.13.11.40 (arachidonate 8-lipoxygenase)
Source identifiers: KEGG R07053, MetaCyc ARACHIDONATE-8-LIPOXYGENASE-RXN, Rhea 38675, ModelSEED rxn04859
MetaNetX MNXR110763
